# IL36B
Organism: Homo sapiens
Protein name: Interleukin-36 beta

Ligands in cell-cell communication lists:
1. IL36RN (Interleukin-36 receptor antagonist protein): listed by OmniPath ligrecextra